Pathway: UMP biosynthesis via de novo pathway
Organism: Wickerhamomyces anomalus (Yeast) (Hansenula anomala)

Class: Pyrimidine metabolism

Sub-pathway: UMP from orotate
Step 2 of 2: Orotidine 5'-phosphate decarboxylase, gene URA3, UniProt P78724, EC 4.1.1.23
  orotidine 5'-phosphate + H(+) = UMP + CO2 [RHEA:11596]
